putrescine degradation III

Source: MetaCyc pathway diagram

Processes:
1. putrescine + acetyl-CoA => coenzyme A + N-acetylputrescine + H+
   catalysed by: putrescine acetyltransferase; diamine N-acetyltransferase
2. N-acetylputrescine + O2 + H2O => hydrogen peroxide + 4-acetamidobutanal + ammonium
   catalysed by: monoamine oxidase B
3. 4-acetamidobutanal + H2O + NAD+ => 4-acetamidobutanoate + NADH + 2 H+
   catalysed by: fatty aldehyde dehydrogenase [peroxisomal membrane]; ALDHI
4. H2O + 4-acetamidobutanoate => 4-aminobutanoate + acetate
   catalysed by: 4-acetamidobutyrate deacetylase

Identifier: PWY-0
